# arginine transport system permease protein
KEGG ortholog K09998
Symbol: artM

[Pathways]
* ABC transporters (map02010)

[Functional classification]
* KEGG Orthology (KO) > Brite Hierarchies > Protein families: signaling and cellular processes > Transporters
* Transporters > ABC transporters, prokaryotic type > Phosphate and amino acid transporters > Arginine transporter

[Genes in model organisms]
* Escherichia coli K-12 MG1655: artM

[Cross-references]
* COG: COG4160
* TC: 3.A.1.3.3

[References]
* Walshaw DL et al. Distribution of a sub-class of bacterial ABC polar amino acid transporter and identification of an N-terminal region involved in solute specificity. FEBS Lett 414:397-401 (1997) PMID:9315727
* Wissenbach U et al. A third periplasmic transport system for L-arginine in Escherichia coli: molecular characterization of the artPIQMJ genes, arginine binding and transport. Mol Microbiol 17:675-86 (1995) PMID:8801422
